Ortholog: MFS transporter, PP family, ribitol transporter
KEGG ortholog K28829
Symbol: rbtT
